TMEM43 (transmembrane protein 43)
Signalling relations curated in SPIKE. Organism: Homo sapiens.

- Interacts with: FDFT1 (IP) [PMID 16169070]; CFTR (Y2H) [PMID 17145710]